Organism: Homo sapiens

Ligands in cell-cell communication lists:
1. 5-HT-DOPA (made or released through DDC): listed by CellChatDB v2; SerotoninDopamin signalling; non-protein signaling
2. 5HT (made or released through TPH1+TPH2+DDC+SLC18A1+SLC18A2): listed by NeuronChatDB; Neurotransmitter
3. DDC (Aromatic-L-amino-acid decarboxylase): listed by OmniPath ligrecextra
4. Dopamine: listed by MetaLinksDB; metabolite activation
5. Serotonin: listed by MEBOCOST; metabolite receptor
6. SerotoninDopamin (made or released through DDC): listed by CellPhoneDB v5; Signaling by Serotonin/Dopamine; ligand-receptor

Receptor: HTR3D
Protein name: 5-hydroxytryptamine receptor 3D